Organism: Shewanella baltica (strain OS155 / ATCC BAA-1091)

Member: S-adenosylmethionine:tRNA ribosyltransferase-isomerase, gene queA (Sbal_2788), UniProt A3D6B2, EC 2.4.99.17
  7-aminomethyl-7-carbaguanosine(34) in tRNA + S-adenosyl-L-methionine = epoxyqueuosine(34) in tRNA + adenine + L-methionine + 2 H(+) [RHEA:32155]
  Location: Cytoplasm
  Evidence for the pathway: by sequence model
Member: Queuine tRNA-ribosyltransferase, gene tgt (Sbal_2787), UniProt A3D6B1, EC 2.4.2.29
  7-aminomethyl-7-carbaguanine + guanosine(34) in tRNA = 7-aminomethyl-7-carbaguanosine(34) in tRNA + guanine [RHEA:24104]
  Cofactors: Zn(2+)
  Function: Catalyzes the base-exchange of a guanine (G) residue with the queuine precursor 7-aminomethyl-7-deazaguanine (PreQ1) at position 34 (anticodon wobble position) in tRNAs with GU(N) anticodons (tRNA-Asp, -Asn, -His and -Tyr). Catalysis occurs through a double-displacement mechanism. The nucleophile active site attacks the C1' of nucleotide 34 to detach the guanine base from the RNA, forming a covalent enzyme-RNA intermediate. The proton acceptor active site deprotonates the incoming PreQ1, allowing a nucleophilic attack on the C1' of the ribose to form the product. After dissociation, two additional enzymatic reactions on the tRNA convert PreQ1 to queuine (Q), resulting in the hypermodified nucleoside queuosine (7-(((4,5-cis-dihydroxy-2-cyclopenten-1-yl)amino)methyl)-7-deazaguanosine).
  Evidence for the pathway: by sequence model

Pathway: tRNA-queuosine biosynthesis (trna modification) in Shewanella baltica (strain OS155 / ATCC BAA-1091).
